EC 1.1.3.7: aryl-alcohol oxidase (BRENDA) (part 4 of 5)
Reaction: an aromatic primary alcohol + O2 = an aromatic aldehyde + H2O2

Ferreira, P.; Hernandez-Ortega, A.; Lucas, F.; Carro, J.; Herguedas, B.; Borrelli, K.W.; Guallar, V.; Martinez, A.T.; Medina, M. Aromatic stacking interactions govern catalysis in aryl-alcohol oxidase (2015), FEBS J., 282, 3091-3106 .
Organisms: Pleurotus eryngii
Protein: aao (O94219)
Reaction and mechanism: an aromatic primary alcohol + O2 = an aromatic aldehyde + H2O2 (kinetic and reaction mechanisms involving residue Tyr92, hydride transfer reaction and aromatic stacking interactions on catalysis. Sequential reaction mechanism involving a ternary complex between AAO and its reducing/oxidizing substrates versus a ping-pong mechanism, overview)
Natural substrates and products: 2,5-diformylfuran + 2 O2 => 2,5-furandicarboxylic acid + H2O2; 5-hydroxymethylfurfural + O2 -> 2,5-diformylfuran + H2O2; benzyl alcohol + O2 -> benzaldehyde + H2O2; the ability of fungal aryl-alcohol oxidase (AAO) to oxidize 5-hydroxymethylfurfural (HMF) results in almost complete conversion into 2,5-formylfurancarboxylic acid (FFCA) in a few hours. The reaction starts with alcohol oxidation, yielding 2,5-diformylfuran (DFF), which is rapidly converted into FFCA by carbonyl oxidation, most probably without leaving the enzyme active site. AAO is combined with an unspecific peroxygenase, UPO, EC 1.11.2.1, from Agrocybe aegerita for full oxidative conversion of 5-hydroxymethylfurfural in an enzymatic cascade. This peroxygenase belongs to the recently described superfamily of hemethiolate peroxidases, and is capable of incorporating peroxide-borne oxygen into diverse substrate molecules. In contrast to AAO, the UPO reaction starts with oxidation of the HMF carbonyl group, yielding 2,5-hydroxymethylfurancarboxylic, which is converted into 2,5-formylfurancarboxylic acid and some 2,5-furandicarboxylic acid; the enzyme typically catalyze the oxidative dehydrogenation of polyunsaturated alcohols using molecular oxygen as the final electron acceptor and producing hydrogen peroxide
Substrates and products: 3,4-dimethoxybenzyl alcohol + O2 -> 3,4-dimethoxybenzaldehyde + H2O2 (ternary mechanism); 3-chloro-4-methoxybenzyl alcohol + O2 -> 3-chloro-4-methoxybenzaldehyde + H2O2 (ternary mechanism); 3-chlorobenzyl alcohol + O2 -> 3-chlorobenzaldehyde + H2O2 (ping-pong mechanism); 3-fluorobenzyl alcohol + O2 -> 3-fluorobenzaldehyde + H2O2 (ping-pong mechanism); 4-methoxybenzyl alcohol + O2 -> 4-methoxybenzaldehyde + H2O2 (ternary mechanism); 5-(hydroxymethyl)furan-2-carboxylic acid + O2 -> 2,5-furandicarboxylic acid + ? (very low activity); 5-hydroxymethylfurfural + O2 -> 5-(hydroxymethyl)furan-2-carboxylic acid + H2O2; enzyme AAO is also able to oxidize some furanic compounds such as 5-hydroxymethylfurfural (HMF) and 2,5-diformylfuran (DFF), it has very low activity on 2,5-hydroxymethylfurancarboxylic acid, no activity with 2,5-formylfurancarboxylic acid. NMR analysis of the compounds; the enzyme shows a T-shaped stacking interaction between the Tyr92 side chain and the alcohol substrate at the catalytically competent position for concerted hydride and proton transfers. Bi-substrate kinetics analysis reveals that reactions with 3-chloro- or 3-fluorobenzyl alcohols (halogen substituents) proceed via a ping-pong mechanism. But mono- and dimethoxylated substituents (in 4-methoxybenzyl and 3,4-dimethoxybenzyl alcohols) alter the mechanism and a ternary complex is formed. Stacking energies, reaction mechanism, and kinetic analysis, role of Tyr92 in substrate binding and governing the kinetic mechanism in AAO, overview. Tyr-substrate binding energy and active site structure
Cofactors: FAD
KM: steady-state and stopped-flow kinetics, bi-substrate kinetics analysis, kinetic mechanisms, overview; 0.025 mM for 4-methoxybenzyl alcohol (pH 6.0, 12°C, recombinant wild-type enzyme); 0.03 mM for 4-methoxybenzyl alcohol (pH 6.0, 12°C, recombinant mutant Y92F); 0.051 mM for 4-methoxybenzyl alcohol (pH 6.0, 12°C, recombinant mutant Y92L); 1.6 mM for 5-hydroxymethylfurfural (pH 6.0, 25°C); 1.89 mM for 4-methoxybenzyl alcohol (pH 6.0, 12°C, recombinant mutant Y92W); 3.3 mM for 2,5-diformylfuran (pH 6.0, 25°C)
kcat: 11 s-1 for 4-methoxybenzyl alcohol (pH 6.0, 12°C, recombinant mutant Y92W); 20.1 s-1 for 5-hydroxymethylfurfural (pH 6.0, 25°C); 31.4 s-1 for 2,5-diformylfuran (pH 6.0, 25°C); 100 s-1 for 4-methoxybenzyl alcohol (pH 6.0, 12°C, recombinant mutant Y92L); 120 s-1 for 4-methoxybenzyl alcohol (pH 6.0, 12°C, recombinant mutant Y92F); 129 s-1 for 4-methoxybenzyl alcohol (pH 6.0, 12°C, recombinant wild-type enzyme)
kcat/KM: 0.0167 mM-1 s-1 for 5-(hydroxymethyl)furan-2-carboxylic acid (pH 6.0, 25°C); 0.157 mM-1 s-1 for 2,5-diformylfuran (pH 6.0, 25°C); 0.215 mM-1 s-1 for 5-hydroxymethylfurfural (pH 6.0, 25°C); 6 mM-1 s-1 for 4-methoxybenzyl alcohol (pH 6.0, 12°C, recombinant mutant Y92W); 1940 mM-1 s-1 for 4-methoxybenzyl alcohol (pH 6.0, 12°C, recombinant mutant Y92L); 4450 mM-1 s-1 for 4-methoxybenzyl alcohol (pH 6.0, 12°C, recombinant mutant Y92F); 5160 mM-1 s-1 for 4-methoxybenzyl alcohol (pH 6.0, 12°C, recombinant wild-type enzyme)
Function: metabolism (the enzyme is important in the 5-hydroxymethylfurfural degradation pathway, verview); physiological function (aryl-alcohol oxidase generates H2O2 for lignin degradation at the expense of benzylic and other Pi system-containing primary alcohols, which are oxidized to the corresponding aldehydes); physiological function (the enzyme is involved in lignin degradation. Within this multienzymatic process, which enables the recycling of carbon fixed by photosynthesis in land ecosystems, AAO reduces O2, providing the H2O2 required by ligninolytic peroxidases to oxidize the recalcitrant lignin polymer)
Localisation: extracellular; extracellular (the enzyme is secreted)
Variants: Y92F (site-directed mutagenesis, replacement of Tyr92 by phenylalanine does not alter the AAO kinetic constants (on 4-methoxybenzyl alcohol), compared to the wild-type enzyme, most probably because the stacking interaction is still possible); Y92L (site-directed mutagenesis, replacement with a leucine produces a decrease in catalytic efficiency for the alcohol substrate (2.6fold lower), accompanied by approximately twofold increases in both Km(Al) and Kd compared to the wild-type enzyme. The mutation causes a strong decrease in catalytic efficiencies for both O2 (6fold lower) and 4-methoxybenzyl alcohol (860fold lower). As the turnover rate for the Y92W variant is reduced tenfold, the main effect of the mutation concerns the availability of the alcohol substrate at the AAO active site (with 75fold higher Km values). The stacking interactions are strongly affected by this mutation); Y92W (site-directed mutagenesis, introduction of a tryptophan residue at this position only causes a slight increase in KMO2, but strongly reduces the affinity for the substrate (i.e. the pre-steady state Kd and steady-state Km increase by 150fold and 75fold, respectively) and therefore the steady-state catalytic efficiency, compared to the wild-type enzyme, suggesting that proper stacking is impossible with this bulky residue)
pH optimum: 6
Temperature optimum: 12 °C (steady-state kinetic assays at); 25 °C (assay at); 25 °C (stopped-flow kinetic assays at)
Cloning: gene aao, recombinant enzyme expression in Escherichia coli
Purification: recombinant enzyme from Escherichia coli
Names used: AAO

Pardo-Planas, O.; Prade, R.A.; Wilkins, M.R. High-yield production of aryl alcohol oxidase under limited growth conditions in small-scale systems using a mutant Aspergillus nidulans strain (2017), J. Ind. Microbiol. Biotechnol., 44, 247-257 .
Organisms: Thermothelomyces thermophilus
Natural substrates and products: veratryl alcohol + O2 -> veratrylaldehyde + H2O2
Substrates and products: veratryl alcohol + 2,6-dichlorophenol indophenol -> veratrylaldehyde + red. 2,6-dichlorophenol indophenol
pH optimum: 7 (assay at)
Temperature optimum: 50 °C (assay at)
Cloning: gene gloA, recombinant expression in Aspergillus nidulans strain 773, method optimization using agitated and static cultures with or without pyridoxine, pyridoxine has a positive effect on enzyme production
Names used: MtGloA

Gomez De Santos, P.; Lazaro, S.; Vin-Gonzalez, J.; Hoang, M.; Sanchez-Moreno, I.; Glieder, A.; Hollmann, F.; Alcalde, M. Evolved peroxygenase-aryl alcohol oxidase fusions for self-sufficient oxyfunctionalization reactions (2020), ACS Catal., 10, 13524-13534 .
Organisms: Komagataella pastoris
Substrates and products: (R,S)-4-methoxybenzyl alcohol + O2 -> 1-(4-methoxyphenyl)ethanol + H2O2
KM: 0.0204 mM for (R,S)-4-methoxybenzyl alcohol (protein fused to peroxidase, linker (GGGGS)17, pH 4, 25°C); 0.0214 mM for (R,S)-4-methoxybenzyl alcohol (protein fused to peroxidase, linker (AP)5(GGGGS)1, pH 4, 25°C); 0.0215 mM for (R,S)-4-methoxybenzyl alcohol (protein fused to peroxidase, linker (AP)15(GGGGS)2, pH 4, 25°C); 0.023 mM for (R,S)-4-methoxybenzyl alcohol (free enzyme, pH 4, 25°C); 0.028 mM for (R,S)-4-methoxybenzyl alcohol (protein fused to peroxidase, linker (GGGGS)9, pH 4, 25°C); 0.0382 mM for (R,S)-4-methoxybenzyl alcohol (protein fused to peroxidase, linker (GGGGS)12, pH 4, 25°C)
kcat: 29 s-1 for (R,S)-4-methoxybenzyl alcohol (protein fused to peroxidase, linker (GGGGS)12, pH 4, 25°C); 30 s-1 for (R,S)-4-methoxybenzyl alcohol (protein fused to peroxidase, linker (AP)5(GGGGS)1, pH 4, 25°C); 30 s-1 for (R,S)-4-methoxybenzyl alcohol (protein fused to peroxidase, linker (GGGGS)9, pH 4, 25°C); 34 s-1 for (R,S)-4-methoxybenzyl alcohol (protein fused to peroxidase, linker (AP)15(GGGGS)2, pH 4, 25°C); 41 s-1 for (R,S)-4-methoxybenzyl alcohol (free enzyme, pH 4, 25°C); 44 s-1 for (R,S)-4-methoxybenzyl alcohol (protein fused to peroxidase, linker (GGGGS)17, pH 4, 25°C)
kcat/KM: 747 mM-1 s-1 for (R,S)-4-methoxybenzyl alcohol (protein fused to peroxidase, linker (GGGGS)12, pH 4, 25°C); 1061 mM-1 s-1 for (R,S)-4-methoxybenzyl alcohol (protein fused to peroxidase, linker (GGGGS)9, pH 4, 25°C); 1383 mM-1 s-1 for (R,S)-4-methoxybenzyl alcohol (protein fused to peroxidase, linker (AP)5(GGGGS)1, pH 4, 25°C); 1568 mM-1 s-1 for (R,S)-4-methoxybenzyl alcohol (protein fused to peroxidase, linker (AP)15(GGGGS)2, pH 4, 25°C); 1782 mM-1 s-1 for (R,S)-4-methoxybenzyl alcohol (free enzyme, pH 4, 25°C); 2183 mM-1 s-1 for (R,S)-4-methoxybenzyl alcohol (protein fused to peroxidase, linker (GGGGS)17, pH 4, 25°C)
Application: synthesis (construction of fusion proteins with Saccharomyces cerevisiae unspecific peroxidase, EC 1.11.2.1, using different peptide linkers. The reaction system is optimized to control the aromatic alcohol transformation rate, and therefore the H2O2 supply, to achieve total turnover numbers of 62000 for the biocatalytic synthesis of dextrorphan, a metabolite of the antitussive drug dextromethorphan)

Mathieu, Y.; Offen, W.; Forget, S.; Ciano, L.; Viborg, A.; Blagova, E.; Henrissat, B.; Walton, P.; Davies, G.; Brumer, H. Discovery of a fungal copper radical oxidase with high catalytic efficiency toward 5-hydroxymethylfurfural and benzyl alcohols for bioprocessing (2020), ACS Catal., 10, 3042-3058 .
Organisms: Colletotrichum graminicola, Colletotrichum graminicola M1.001
Protein: GLRG_02805 (E3Q9X3) (cf. EC 1.1.3.47) [Colletotrichum graminicola, Colletotrichum graminicola M1.001]
Substrates and products: 3-anisyl alcohol + O2 -> 3-anisaldehyde + H2O2 [Colletotrichum graminicola]; 4-anisyl alcohol + O2 -> 4-anisaldehyde + H2O2 [Colletotrichum graminicola, Colletotrichum graminicola M1.001]; 4-hydroxybenzyl alcohol + O2 -> 4-hydroxybenzaldehyde + H2O2 [Colletotrichum graminicola, Colletotrichum graminicola M1.001]; 5-(hydroxymethyl)furan-2-carboxylic acid + O2 -> 2,5-formylfurancarboxylic acid + H2O2 [Colletotrichum graminicola]; 5-hydroxymethylfurfural + O2 -> 5-(hydroxymethyl)furan-2-carboxylic acid + H2O2 [Colletotrichum graminicola]; benzyl alcohol + O2 -> benzaldehyde + H2O2 [Colletotrichum graminicola, Colletotrichum graminicola M1.001]; enzyme is active on short-chain alkane diols and glycerol, and aryl alcohols, with similar specific activity values. Highest specific activity is observed on 5-hydroxymethylfurfural. Galactose and galactosylated oligosaccharides are poor substrates [Colletotrichum graminicola, Colletotrichum graminicola M1.001]; veratryl alcohol + O2 -> veratryl aldehyde + H2O2 [Colletotrichum graminicola, Colletotrichum graminicola M1.001]
Metals and ions: copper (enzyme shows a copper-to-protein ratio of 1.08) [Colletotrichum graminicola]
KM: 4.5 mM for 4-Hydroxybenzyl alcohol (wild-type, pH 7, 25°C) [Colletotrichum graminicola]; 6.5 mM for 5-hydroxymethylfurfural (wild-type, pH 7, 25°C) [Colletotrichum graminicola]; 14 mM for 5-hydroxymethylfurfural (mutant Y334F, pH 7, 25°C) [Colletotrichum graminicola]; 19 mM for 4-Hydroxybenzyl alcohol (mutant Y334F, pH 7, 25°C) [Colletotrichum graminicola]; 21 mM for 3-anisyl alcohol (wild-type, pH 7, 25°C) [Colletotrichum graminicola]; 24 mM for 4-anisyl alcohol (wild-type, pH 7, 25°C) [Colletotrichum graminicola]; 26.9 mM for 5-(hydroxymethyl)furan-2-carboxylic acid (wild-type, pH 7, 25°C) [Colletotrichum graminicola]; 27 mM for benzyl alcohol (wild-type, pH 7, 25°C) [Colletotrichum graminicola]; 27 mM for 5-(hydroxymethyl)furan-2-carboxylic acid (mutant Y334F, pH 7, 25°C) [Colletotrichum graminicola]; 42 mM for 5-(hydroxymethyl)furan-2-carboxylic acid (mutant Y334W, pH 7, 25°C) [Colletotrichum graminicola]; 52.3 mM for 3-anisyl alcohol (mutant Y334F, pH 7, 25°C) [Colletotrichum graminicola]; 53 mM for 5-hydroxymethylfurfural (mutant Y334W, pH 7, 25°C) [Colletotrichum graminicola]; 61 mM for benzyl alcohol (mutant Y334F, pH 7, 25°C) [Colletotrichum graminicola]; 88 mM for 4-anisyl alcohol (mutant Y334F, pH 7, 25°C) [Colletotrichum graminicola]
kcat: 3.7 s-1 for 5-(hydroxymethyl)furan-2-carboxylic acid (mutant Y334W, pH 7, 25°C) [Colletotrichum graminicola]; 15.4 s-1 for 5-(hydroxymethyl)furan-2-carboxylic acid (mutant Y334F, pH 7, 25°C) [Colletotrichum graminicola]; 20.1 s-1 for 4-Hydroxybenzyl alcohol (wild-type, pH 7, 25°C) [Colletotrichum graminicola]; 28.3 s-1 for 5-(hydroxymethyl)furan-2-carboxylic acid (wild-type, pH 7, 25°C) [Colletotrichum graminicola]; 33 s-1 for 4-Hydroxybenzyl alcohol (mutant Y334F, pH 7, 25°C) [Colletotrichum graminicola]; 48 s-1 for 4-anisyl alcohol (wild-type, pH 7, 25°C) [Colletotrichum graminicola]; 54.5 s-1 for benzyl alcohol (wild-type, pH 7, 25°C) [Colletotrichum graminicola]; 71 s-1 for 5-hydroxymethylfurfural (mutant Y334W, pH 7, 25°C) [Colletotrichum graminicola]; 126 s-1 for 5-hydroxymethylfurfural (wild-type, pH 7, 25°C) [Colletotrichum graminicola]; 140 s-1 for 3-anisyl alcohol (wild-type, pH 7, 25°C) [Colletotrichum graminicola]; 201 s-1 for 5-hydroxymethylfurfural (mutant Y334F, pH 7, 25°C) [Colletotrichum graminicola]; 218 s-1 for 4-anisyl alcohol (mutant Y334F, pH 7, 25°C) [Colletotrichum graminicola]; 226 s-1 for benzyl alcohol (mutant Y334F, pH 7, 25°C) [Colletotrichum graminicola]; 289 s-1 for 3-anisyl alcohol (mutant Y334F, pH 7, 25°C) [Colletotrichum graminicola]
kcat/KM: 0.088 mM-1 s-1 for 5-(hydroxymethyl)furan-2-carboxylic acid (mutant Y334W, pH 7, 25°C) [Colletotrichum graminicola]; 0.45 mM-1 s-1 for 4-Hydroxybenzyl alcohol (mutant Y334W, pH 7, 25°C) [Colletotrichum graminicola]; 0.57 mM-1 s-1 for 5-(hydroxymethyl)furan-2-carboxylic acid (mutant Y334F, pH 7, 25°C) [Colletotrichum graminicola]; 0.66 mM-1 s-1 for 4-anisyl alcohol (mutant Y334W, pH 7, 25°C) [Colletotrichum graminicola]; 0.75 mM-1 s-1 for benzyl alcohol (mutant Y334W, pH 7, 25°C) [Colletotrichum graminicola]; 0.85 mM-1 s-1 for 3-anisyl alcohol (mutant Y334W, pH 7, 25°C) [Colletotrichum graminicola]; 0.97 mM-1 s-1 for veratryl alcohol (mutant Y334W, pH 7, 25°C) [Colletotrichum graminicola]; 1.1 mM-1 s-1 for 5-(hydroxymethyl)furan-2-carboxylic acid (wild-type, pH 7, 25°C) [Colletotrichum graminicola]; 1.34 mM-1 s-1 for 5-hydroxymethylfurfural (mutant Y334W, pH 7, 25°C) [Colletotrichum graminicola]; 1.74 mM-1 s-1 for 4-Hydroxybenzyl alcohol (mutant Y334F, pH 7, 25°C) [Colletotrichum graminicola]; 2 mM-1 s-1 for benzyl alcohol (wild-type, pH 7, 25°C) [Colletotrichum graminicola]; 2 mM-1 s-1 for 4-anisyl alcohol (wild-type, pH 7, 25°C) [Colletotrichum graminicola]; 2.47 mM-1 s-1 for 4-anisyl alcohol (mutant Y334F, pH 7, 25°C) [Colletotrichum graminicola]; 3.7 mM-1 s-1 for benzyl alcohol (mutant Y334F, pH 7, 25°C) [Colletotrichum graminicola]; 4.4 mM-1 s-1 for veratryl alcohol (mutant Y334F, pH 7, 25°C) [Colletotrichum graminicola]; 4.5 mM-1 s-1 for 4-Hydroxybenzyl alcohol (wild-type, pH 7, 25°C) [Colletotrichum graminicola]; 4.7 mM-1 s-1 for veratryl alcohol (wild-type, pH 7, 25°C) [Colletotrichum graminicola]; 5.5 mM-1 s-1 for 3-anisyl alcohol (mutant Y334F, pH 7, 25°C) [Colletotrichum graminicola]; 6.6 mM-1 s-1 for 3-anisyl alcohol (wild-type, pH 7, 25°C) [Colletotrichum graminicola]; 14.4 mM-1 s-1 for 5-hydroxymethylfurfural (mutant Y334F, pH 7, 25°C) [Colletotrichum graminicola]; 19.4 mM-1 s-1 for 5-hydroxymethylfurfural (wild-type, pH 7, 25°C) [Colletotrichum graminicola]
Post-translational modification: glycoprotein (protein is predicted to be N-glycosylated on sites N309, N386, and N644) [Colletotrichum graminicola]
Variants: Y334F (mutant exhibits specific activities comparable to the wild-type for carbohydrates, diols, aryl alcohols, 5-hydroxymethylfurfural and 5-hydroxymethyl-2-furancarboxylic acid) [Colletotrichum graminicola]; Y334W (mutant exhibits increased specific activity toward carbohydrates and decreased activity toward diols, aryl alcohols, and furans) [Colletotrichum graminicola]
Subunits: x * 77500, SDS-PAGE, and x * 77507, calculated from sequence, deglycosylated protein [Colletotrichum graminicola]
pH optimum: 7 (substrate5-hydroxymethylfurfural) [Colletotrichum graminicola]
pH range: 5.5 (50% of the activity at pH 7.0, substrate 5-hydroxymethylfurfural) [Colletotrichum graminicola]
Thermal stability: 25 °C (initial loss of 10% of activity, thereafter stable or at least 22 h) [Colletotrichum graminicola]
Crystal structure: homology modeling of structure. The central, seven-bladed beta-propeller domain and the C-terminal, immunoglobulin-like beta-sandwich together constitute the AA5_2 catalytic module (residues Val199 to Leu689). The N-terminal domain contains conserved disulfide bridges and an overall fold typical of a PAN_1 domain [Colletotrichum graminicola]
Cloning: expression in Pichia pastoris [Colletotrichum graminicola]
Names used: GLRG_02805 [Colletotrichum graminicola]

Vina-Gonzalez, J.; Jimenez-Lalana, D.; Sancho, F.; Serrano, A.; Martinez, A.; Guallar, V.; Alcalde, M. Structure-guided evolution of aryl alcohol oxidase from Pleurotus eryngii for the selective oxidation of secondary benzyl alcohols (2019), Adv. Synth. Catal., 361, 2514-2525 .
Organisms: Pleurotus eryngii
Protein: aao (O94219)
Substrates and products: (S)-1-(4-fluorophenyl)ethanol + O2 -> 1-(4-fluorophenyl)acetaldehyde + H2O2; (S)-1-(4-methoxyphenyl)-ethanol + O2 -> 1-(4-methoxyphenyl)acetaldehyde + H2O2
Variants: A77W/R80C/H91N/L170M/V340A/I500M/F501W (best performer with substrate (S)-1-(4-methoxyphenyl)-ethanol, with a total 800fold enhancement of activity relative to the parental type); H91N/L170M/I500L/F501I (mutation H91N in an alpha-helix situated at the protein surface, and the consensus mutation H91N in the FAD attachment loop, to enhance stability and improve production by Saccharomyces cerevisiae to 4.5 mg/l and by Pichia pastoris in a bioreactor to 25.5 mg/l. I500L/F501I present a 15fold enhancement in activity with substrate (S)-1-(4-methoxyphenyl)-ethanol); H91N/L170M/I500M/F501V (mutation H91N in an alpha-helix situated at the protein surface, and the consensus mutation H91N in the FAD attachment loop, to enhance stability and improve production by Saccharomyces cerevisiae to 4.5 mg/l and by Pichia pastoris in a bioreactor to 25.5 mg/l. I500M/F501V present a 30fold enhancement in activity with substrate (S)-1-(4-methoxyphenyl)-ethanol); H91N/L170M/I500M/F501W (mutation H91N in an alpha-helix situated at the protein surface, and the consensus mutation H91N in the FAD attachment loop, to enhance stability and improve production by Saccharomyces cerevisiae to 4.5 mg/l and by Pichia pastoris in a bioreactor to 25.5 mg/l. I500M/F501W present a 160fold enhancement in activity with substrate (S)-1-(4-methoxyphenyl)-ethanol, while the specific activity on primary alcohols is dramatically reduced); H91N/L170M/I500Q/F501W (mutation H91N in an alpha-helix situated at the protein surface, and the consensus mutation H91N in the FAD attachment loop, to enhance stability and improve production by Saccharomyces cerevisiae to 4.5 mg/l and by Pichia pastoris in a bioreactor to 25.5 mg/l. I500Q/F501W present a 5fold enhancement in activity with substrate (S)-1-(4-methoxyphenyl)-ethanol)
Cloning: in fusion with chimeric prepro-leader (pre-alpha-factor-proKiller) that enhances secretion by introducing the F[3alpha]S, N[25proK]D, T[50proK]A and F[52proK]L mutations
Names used: AAOx

de Almeida, T.; van Schie, M.; Ma, A.; Tieves, F.; Younes, S.; Fernandez-Fueyo, E.; Arends, I.; Riul, A.J.; Hollmann, F. Efficient aerobic oxidation of trans-2-hexen-1-ol using the aryl alcohol oxidase from Pleurotus eryngii (2019), Adv. Synth. Catal., 361, 2668-2672 .
Organisms: Pleurotus eryngii
Protein: aao (O94219)
Substrates and products: (2E)-hex-2-en-1-ol + O2 -> (2E)-hex-2-enal + H2O2
pH optimum: 7 (assay at)
pH range: 5-8
Temperature optimum: 30 °C
Temperature range: 40 °C (about 4% residual activity)
Cloning: expression in Escherichia coli
Application: synthesis (selective oxidation of (2E)-hex-2-en-1-ol to the corresponding aldehyde using recombinant aryl alcohol oxidase. The application of a two liquid phase system to overcome solubility and product inhibition issues yields more than 2200000 catalytic turnovers for the enzyme as well as molar product concentrations)
Names used: AAOx

Gandomkar, S.; Jost, E.; Loidolt, D.; Swoboda, A.; Pickl, M.; Elaily, W.; Daniel, B.; Fraaije, M.; Macheroux, P.; Kroutil, W. Biocatalytic enantioselective oxidation of sec-allylic alcohols with flavin-dependent oxidases (2019), Adv. Synth. Catal., 361, 5264-5271 .
Organisms: Methylovorus sp. MP688
Protein: MPQ_0130 (E4QP00) (cf. EC 1.1.3.47)
Substrates and products: (2R,3E)-4-(2,6,6-trimethylcyclohex-1-en-1-yl)but-3-en-2-ol + O2 -> (3E)-4-(2,6,6-trimethylcyclohex-1-en-1-yl)but-3-en-2-one + H2O2 (4% conversion, 2% enantiomeric excess); (2R,3E)-4-(4-chlorophenyl)but-3-en-2-ol + O2 -> (3E)-4-(4-chlorophenyl)but-3-en-2-one + H2O2 (10% conversion, 10% enantiomeric excess); (2R,3E)-4-(4-methylphenyl)but-3-en-2-ol + O2 -> (3E)-4-(4-methylphenyl)but-3-en-2-one + H2O2 (13% conversion, 14% enantiomeric excess); (2R,3E)-4-phenylbut-3-en-2-ol + O2 -> (3E)-4-phenylbut-3-en-2-one + H2O2 (29% conversion, 25% enantiomeric excess); (2R,3E)-oct-3-en-2-ol + O2 -> (3E)-oct-3-en-2-one + H2O2 (16% conversion, 19% enantiomeric excess); for sec-allylic alcohol substrates, exclusively oxidation of the allylic alcohol to the alpha,beta-unsaturated ketone is observed. The reaction is enantioselective for the R-enantiomer
Cofactors: FAD
Variants: V367R/W466F (significant improvement of conversion rate); V465S (significant improvement of conversion rate); V465T (significant improvement of conversion rate and enantioselectivity with sec-allylic alcohols); V465T/W466H (significant improvement of conversion rate)
Organic solvents: the enantioselectivity of the reaction with sec-allylic alcohols can be tuned by applying either pressure or by the addition of cosolvents sucgh as DMSO, isooctane, glycerol, n-heptane, methynol, ethanol, acetone, DMF
Cloning: expression in Escherichia coli
Application: synthesis (enantioselective oxidation of sec-allylic alcohols using variants of the berberine bridge enzyme analogue from Arabidopsis thaliana (AtBBE15) and the 5-(hydroxymethyl)furfural oxidase (HMFO) and its variants V465T, V465S, V465T/W466H and V367R/W466F. The enantioselectivity can be tuned by applying either pressure or by the addition of cosolvents)
Names used: HMFO

Vinambres, M.; Espada, M.; Martinez, A.T.; Serrano, A. Screening and evaluation of new hydroxymethylfurfural oxidases for furandicarboxylic acid production (2020), Appl. Environ. Microbiol., 86, e00842 .
Organisms: Methylovorus sp. MP688, Pseudomonas nitroreducens, Pseudomonas sp. 11/12A
Protein: MPQ_0130 (E4QP00) (cf. EC 1.1.3.47) [Methylovorus sp. MP688]
Substrates and products: 5-(hydroxymethyl)furfural + O2 -> furan-2,5-dicarbaldehyde + H2O2 [Pseudomonas nitroreducens, Methylovorus sp. MP688, Pseudomonas sp. 11/12A]; 5-formylfuran-2-carboxylate + O2 -> furan-2,5-dicarboxylate + H2O2 [Pseudomonas nitroreducens, Methylovorus sp. MP688, Pseudomonas sp. 11/12A]; furan-2,5-dicarbaldehyde + O2 -> 5-formylfuran-2-carboxylate + H2O2 [Pseudomonas nitroreducens, Methylovorus sp. MP688, Pseudomonas sp. 11/12A]
Cofactors: FAD [Pseudomonas nitroreducens, Methylovorus sp. MP688, Pseudomonas sp. 11/12A]
KM: 0.6 mM for 5-formylfuran-2-carboxylate (pH 7, 25°C) [Pseudomonas nitroreducens]; 0.7 mM for 5-formylfuran-2-carboxylate (pH 7, 25°C) [Pseudomonas sp. 11/12A]; 4.8 mM for furan-2,5-dicarbaldehyde (pH 7, 25°C) [Pseudomonas nitroreducens]; 5.1 mM for 5-(hydroxymethyl)furfural (pH 7, 25°C) [Pseudomonas nitroreducens]; 6.8 mM for furan-2,5-dicarbaldehyde (pH 7, 25°C) [Methylovorus sp. MP688]; 9.1 mM for 5-(hydroxymethyl)furfural (pH 7, 25°C) [Methylovorus sp. MP688]; 21.7 mM for 5-(hydroxymethyl)furfural (pH 7, 25°C) [Pseudomonas sp. 11/12A]; 38.9 mM for furan-2,5-dicarbaldehyde (pH 7, 25°C) [Pseudomonas sp. 11/12A]
kcat: 0.002 s-1 for 5-formylfuran-2-carboxylate (pH 7, 25°C) [Pseudomonas sp. 11/12A]; 0.008 s-1 for 5-formylfuran-2-carboxylate (pH 7, 25°C) [Pseudomonas nitroreducens]; 0.01 s-1 for furan-2,5-dicarbaldehyde (pH 7, 25°C) [Pseudomonas sp. 11/12A]; 0.017 s-1 for furan-2,5-dicarbaldehyde (pH 7, 25°C) [Pseudomonas nitroreducens]; 0.1 s-1 for furan-2,5-dicarbaldehyde (pH 7, 25°C) [Methylovorus sp. MP688]; 0.24 s-1 for 5-(hydroxymethyl)furfural (pH 7, 25°C) [Pseudomonas nitroreducens]; 1 s-1 for 5-(hydroxymethyl)furfural (pH 7, 25°C) [Pseudomonas sp. 11/12A]; 1.38 s-1 for 5-(hydroxymethyl)furfural (pH 7, 25°C) [Methylovorus sp. MP688]
kcat/KM: 0.001 mM-1 s-1 for 5-formylfuran-2-carboxylate (pH 7, 25°C) [Methylovorus sp. MP688]; 0.0015 mM-1 s-1 for 5-formylfuran-2-carboxylate (pH 7, 25°C) [Pseudomonas nitroreducens]; 0.0023 mM-1 s-1 for 5-formylfuran-2-carboxylate (pH 7, 25°C) [Pseudomonas sp. 11/12A]; 0.0025 mM-1 s-1 for furan-2,5-dicarbaldehyde (pH 7, 25°C) [Pseudomonas sp. 11/12A]; 0.003 mM-1 s-1 for furan-2,5-dicarbaldehyde (pH 7, 25°C) [Pseudomonas nitroreducens]; 0.015 mM-1 s-1 for furan-2,5-dicarbaldehyde (pH 7, 25°C) [Methylovorus sp. MP688]; 0.047 mM-1 s-1 for 5-(hydroxymethyl)furfural (pH 7, 25°C) [Pseudomonas nitroreducens]; 0.05 mM-1 s-1 for 5-(hydroxymethyl)furfural (pH 7, 25°C) [Pseudomonas sp. 11/12A]; 0.15 mM-1 s-1 for 5-(hydroxymethyl)furfural (pH 7, 25°C) [Methylovorus sp. MP688]
Specific activity: 0.2 µmol/min/mg (recombinant protein, substrate vanillyl alcohol, reaction of EC 1.1.3.7, pH 7.0, 25°C) [Pseudomonas nitroreducens]; 2 µmol/min/mg (recombinant protein, substrate vanillyl alcohol, pH 7.0, 25°C) [Pseudomonas sp. 11/12A]; 3.3 µmol/min/mg (recombinant protein, substrate vanillyl alcohol, pH 7.0, 25°C) [Methylovorus sp. MP688]
Subunits: x * 57000, MALDI-TOF [Pseudomonas nitroreducens, Methylovorus sp. MP688, Pseudomonas sp. 11/12A]
pH optimum: 7.5-8 [Methylovorus sp. MP688, Pseudomonas sp. 11/12A]
pH range: 6-10 (more than 65% of maximum activity) [Pseudomonas nitroreducens]; 9 (complete loss of activity) [Pseudomonas sp. 11/12A]; 10 (5% residual activity) [Methylovorus sp. MP688]
Temperature optimum: 35-40 °C [Pseudomonas sp. 11/12A]; 40-45 °C [Pseudomonas nitroreducens]; 45 °C [Methylovorus sp. MP688]
Temperature range: 25-45 °C (more than 80% of maximum activity) [Methylovorus sp. MP688]
pI: 6.1 (calculated from sequence) [Methylovorus sp. MP688, Pseudomonas sp. 11/12A]; 6.5 (calculated from sequence) [Pseudomonas nitroreducens]
Thermal stability: 40 °C (melting temperature) [Pseudomonas sp. 11/12A]; 44 °C (melting temperature) [Pseudomonas nitroreducens]; 48 °C (melting temperature) [Methylovorus sp. MP688]
Cloning: expression in Escherichia coli [Pseudomonas nitroreducens, Methylovorus sp. MP688, Pseudomonas sp. 11/12A]
Names used: HMFO [Pseudomonas nitroreducens, Methylovorus sp. MP688, Pseudomonas sp. 11/12A]

Jankowski, N.; Koschorreck, K.; Urlacher, V.B. High-level expression of aryl-alcohol oxidase 2 from Pleurotus eryngii in Pichia pastoris for production of fragrances and bioactive precursors (2020), Appl. Microbiol. Biotechnol., 104, 9205-9218 .
Organisms: Pleurotus eryngii
Protein: D3YBH4
Substrates and products: (2E)-hept-2-en-1-ol + O2 -> (2E)-hept-2-enal + H2O2 (31.9% of the activity with benzyl alcohol); (2E)-hex-2-en-1-ol + O2 -> (2E)-hex-2-enal + H2O2 (63.9% of the activity with benzyl alcohol); (2E,4E)-hepta-2,4-dien-1-ol + O2 -> (2E,4E)-hepta-2,4-dienal + H2O2 (737% of the activity with benzyl alcohol); (2E,4E)-hexa-2,4-dien-1-ol + O2 -> (2E,4E)-hexa-2,4-dienal + H2O2 (807% of the activity with benzyl alcohol); (2H-1,3-benzodioxol-5-yl)methanol + O2 -> 2H-1,3-benzodioxole-5-carbaldehyde + H2O2 (301% of the activity with benzyl alcohol); (naphthalen-2-yl)methanol + O2 -> naphthalene-2-carbaldehyde + H2O2 (874% of the activity with benzyl alcohol); (pyrene-1-yl)methanol + O2 -> pyrene-1-carbaldehyde + H2O2 (35% of the activity with benzyl alcohol); (thiophen-2-yl)methanol + O2 -> thiophene-2-carbaldehyde + H2O2 (15.8% of the activity with benzyl alcohol); 4-aminobenzyl alcohol + O2 -> 4-aminobenzaldehyde + H2O2 (18.6% of the activity with benzyl alcohol); anisyl alcohol + O2 -> anisyl aldehyde + H2O2 (647% of the activity with benzyl alcohol); benzyl alcohol + O2 -> benzaldehyde + H2O2; cinnamyl alcohol + O2 -> cinnamyl aldehyde + H2O2 (442% of the activity with benzyl alcohol); cumic alcohol + O2 -> cumic aldehyde + H2O2 (149% of the activity with benzyl alcohol); isovanillyl alcohol + O2 -> isovanillyl aldehyde + H2O2 (246% of the activity with benzyl alcohol); veratryl alcohol + O2 -> veratryl aldehyde + H2O2 (322% of the activity with benzyl alcohol)
Post-translational modification: glycoprotein (about 60% glycosylation)
Subunits: monomer (1 * 100000, recombinant protein, 1 * 70000, PNGase F-treated protein, SDS-PAGE, 1 * 60800, calculated from sequence)
Molecular weight: 100000 Da (PAGE)
pH stability: 3-9 (1 h, 90% residual activity)
Thermal stability: 4-50 °C (1 h, 90% residual activity); 55 °C (1 h, 70% residual activity); 60 °C (1 h, 10% residual activity)
Purification: recombinant protein
Application: synthesis (expression and secretion of AAO with yield of 315 mg/l using Pichia pastoris)
Names used: AAO2

Varela, E.; Guillen, F.; Martinez, A.T.; Martinet, M.J. Expression of Pleurotus eryngii aryl-alcohol oxidase in Aspergillus nidulans purification and characterization of the recombinant enzyme (2001), Biochim. Biophys. Acta, 1546, 107-113 .
Organisms: Pleurotus eryngii
Protein: aao (O94219)
Substrates and products: 3-anisyl alcohol + O2 -> 3-anisyl aldehyde + H2O2; 4-anisyl alcohol + O2 -> 4-anisyl aldehyde + H2O2; benzyl alcohol + O2 -> benzyl aldehyde + H2O2; veratryl alcohol + O2 -> veratryl aldehyde + H2O2
KM: 0.03 mM for 4-anisyl alcohol (recombinant enzyme, pH 6, temperature not specified in the publication); 0.04 mM for 4-anisyl alcohol (native enzyme, pH 6, temperature not specified in the publication); 0.22 mM for 3-anisyl alcohol (native enzyme, pH 6, temperature not specified in the publication); 0.3 mM for 3-anisyl alcohol (recombinant enzyme, pH 6, temperature not specified in the publication); 0.41 mM for veratryl alcohol (native enzyme, pH 6, temperature not specified in the publication); 0.56 mM for veratryl alcohol (recombinant enzyme, pH 6, temperature not specified in the publication); 0.63 mM for benzyl alcohol (recombinant enzyme, pH 6, temperature not specified in the publication); 0.85 mM for benzyl alcohol (native enzyme, pH 6, temperature not specified in the publication)
Post-translational modification: glycoprotein (enzyme contains about 14% N-linked carbohydrates)
Variants: synthesis (expression of AAO in the ascomycete Aspergillus nidulans. The activity of the recombinant enzyme in Aspergillus nidulans cultures is much higher than found in the extracellular fluid of Pleurotus eryngii. The recombinant enzyme shows the same molecular mass, pI and catalytic properties as that of the mature protein secreted by Pleurotus eryngii)
Subunits: monomer (1 * 72500, SDS-PAGE)
Molecular weight: 70000 Da (gel filtration)
pI: 3.8 (isoelectric focusing)
Cloning: expression in Aspergillus nidulans